EC 6.2.1.25: benzoate-CoA ligase (BRENDA) (part 2 of 2)
Reaction: ATP + benzoate + CoA = AMP + diphosphate + benzoyl-CoA

Thornburg, C.K.; Wortas-Strom, S.; Nosrati, M.; Geiger, J.H.; Walker, K.D. Kinetically and crystallographically guided mutations of a benzoate CoA ligase (BadA) elucidate mechanism and expand substrate permissivity (2015), Biochemistry, 54, 6230-6242 .
Organisms: Rhodopseudomonas palustris
kcat/KM: 0.014 mM-1 s-1 for 2-Methoxybenzoate (pH 8.0, 31°C, recombinant wild-type enzyme); 0.13 mM-1 s-1 for 2-nitrobenzoate (pH 8.0, 31°C, recombinant wild-type enzyme); 0.52 mM-1 s-1 for 2-cyanobenzoate (pH 8.0, 31°C, recombinant wild-type enzyme); 1.1 mM-1 s-1 for 3-chlorobenzoate (pH 8.0, 31°C, recombinant wild-type enzyme); 1.2 mM-1 s-1 for 4-Methylbenzoate (pH 8.0, 31°C, recombinant wild-type enzyme); 2.5 mM-1 s-1 for 3-methylbenzoate (pH 8.0, 31°C, recombinant wild-type enzyme); 3.5 mM-1 s-1 for 4-Chlorobenzoate (pH 8.0, 31°C, recombinant wild-type enzyme); 5.9 mM-1 s-1 for 4-hydroxybenzoate (pH 8.0, 31°C, recombinant wild-type enzyme); 7.2 mM-1 s-1 for 4-Aminobenzoate (pH 8.0, 31°C, recombinant wild-type enzyme); 7.9 mM-1 s-1 for 3-hydroxybenzoate (pH 8.0, 31°C, recombinant wild-type enzyme); 9.2 mM-1 s-1 for cyclohexane carboxylate (pH 8.0, 31°C, recombinant wild-type enzyme); 10 mM-1 s-1 for 3-aminobenzoate (pH 8.0, 31°C, recombinant wild-type enzyme); 17 mM-1 s-1 for 2-Chlorobenzoate (pH 8.0, 31°C, recombinant wild-type enzyme); 27 mM-1 s-1 for 2-Methylbenzoate (pH 8.0, 31°C, recombinant wild-type enzyme); 94 mM-1 s-1 for 3-furoate (pH 8.0, 31°C, recombinant wild-type enzyme); 110 mM-1 s-1 for 1-cyclohexene-carboxylate (pH 8.0, 31°C, recombinant wild-type enzyme); 130 mM-1 s-1 for Thiophene-2-carboxylate (pH 8.0, 31°C, recombinant wild-type enzyme); 190 mM-1 s-1 for 2-Aminobenzoate (pH 8.0, 31°C, recombinant wild-type enzyme); 290 mM-1 s-1 for 3-cyclohexene-carboxylate (pH 8.0, 31°C, recombinant wild-type enzyme); 390 mM-1 s-1 for 2-Hydroxybenzoate (pH 8.0, 31°C, recombinant wild-type enzyme); 480 mM-1 s-1 for 3-Fluorobenzoate (pH 8.0, 31°C, recombinant wild-type enzyme); 3300 mM-1 s-1 for 4-Fluorobenzoate (pH 8.0, 31°C, recombinant wild-type enzyme); 4200 mM-1 s-1 for 2-Fluorobenzoate (pH 8.0, 31°C, recombinant wild-type enzyme); 6400 mM-1 s-1 for benzoate (pH 8.0, 31°C, recombinant wild-type enzyme)
Function: Lys427 nonconserved residue is essential for the thiolation step of BadA, active site structure of BadA; physiological function (benzoate CoA ligase (BadA) catalyzes the conversion of benzoate to benzoyl CoA on the catabolic pathway of aromatic carboxylic acids)
Variants: A227G (site-directed mutagenesis, the mutant shows altered substrate specificity compared to the wild-type enzyme, overview); H334A (site-directed mutagenesis, the mutant shows altered substrate specificity compared to the wild-type enzyme, overview); I335A (site-directed mutagenesis, the mutant shows altered substrate specificity compared to the wild-type enzyme, overview); K427A (site-directed mutagenesis, the mutant shows altered substrate specificity compared to the wild-type enzyme, overview); K427A (site-directed mutagenesis, the mutant shows substrate specificity compared to the wild-type enzyme, overview); L333A (site-directed mutagenesis, the mutant shows altered substrate specificity compared to the wild-type enzyme, overview); mutational analysis and modification to expand the substrate specificity substantially compared to that of wild-type BadA, overview. Activities are achieved for substrates with larger substituents, including phenyl acetate. The Lys427 nonconserved residue is essential for the thiolation step of BadA, but not adenylation. Variously acylated CoAs can serve as substrates of acyl CoA-dependent acyltransferases in coupled enzyme assays to produce analogues of bioactive natural products
Subunits: x * 58900, about, recombinant wild-type enzyme, gel filtration and mass spectrometry
pH optimum: 8 (assay at)
Temperature optimum: 31 °C (assay at)
Crystal structure: purified recombinant His-tagged wild-type enzyme, hanging drop vapor diffusion method, mixing of 0.002 ml of 17.5 mg/ml protein in 20 mM Tris, pH 8.0, with or without 4 equiv carboxylic acid ligand, e.g. 2-fluorobenzoate, 2-methylbenzoate, 3-furoate, and thiophene-2-carboxylate, with 0.002 ml of reservoir solution containing 0.1 M Tris-HCl, pH 7.0, and 15% w/v PEG 3350, best crystals grew in a pH range from pH 6.5-7.5, X-ray diffraction structure determination and analysis
Cloning: gene badA, recombinant expression of His-tagged wild-type and mutant enzymes in Escherichia coli BL21(DE3)
Purification: recombinant His-tagged wild-type and mutant enzymes from Escherichia coli BL21(DE3) by nickel affinity chromatography, dialysis, and ultrafiltration
Names used: BadA; benzoate CoA ligase

Thornburg, C.; Walter, T.; Walker, K. Biocatalysis of a paclitaxel analogue conversion of baccatin III to N-debenzoyl-N-(2-furoyl)paclitaxel and characterization of an amino phenylpropanoyl CoA transferase (2017), Biochemistry, 56, 5920-5930 .
Organisms: Taxus baccata
Natural substrates and products: ATP + benzoate + CoA -> AMP + diphosphate + benzoyl-CoA
Cofactors: ATP
Metals and ions: Mg2+ (required)
Variants: an enzyme cascade reaction using a benzoate CoA ligase (BadA), a modified nonribosomal peptide synthase (PheAT), a phenylpropanoyltransferase (BAPT), and a benzoyltransferase (NDTNBT) to produce an anticancer paclitaxel analogue and its precursor from the commercially available biosynthetic intermediate baccatin III is established. This reaction network has great potential for optimization to scale-up production and is attractive in its regioselective O- and N-acylation steps that remove protecting group manipulations used in paclitaxel analogue synthesis
Names used: BadA; benzoate-CoA ligase

Tiedt, O.; Mergelsberg, M.; Eisenreich, W.; Boll, M. Promiscuous defluorinating enoyl-CoA hydratases/hydrolases allow for complete anaerobic degradation of 2-fluorobenzoate (2017), Front. Microbiol., 8, 2579-2589 .
Organisms: Thauera aromatica
Protein: bclA (Q8GQN9)
Natural substrates and products: ATP + 2-fluorobenzoate + CoA -> AMP + diphosphate + 2-fluorobenzoyl-CoA (activation of 2-fluorobenzoate by promiscuous AMP-forming benzoate-CoA ligase); ATP + benzoate + CoA -> AMP + diphosphate + benzoyl-CoA
Cofactors: ATP
Metals and ions: Mg2+ (required)
Function: metabolism (the enzyme is involved in oxygen-independent defluorination and degradation of 2-fluorobenzoate to CO2 and HF, pathway overview. BCL readily activates 2-fluorobenzoate to 2-fluorobenzoyl-CoA at a rate similar to that of benzoate suggesting that 2-fluorobenzoate metabolism is initiated by CoA thioester formation)
Names used: AMP-forming BCL; AMP-forming benzoate-CoA ligase; Bcl; bclA; benzoate-CoA ligase